Relations of Homo sapiens ZNF391 in Comparative Toxicogenomics Database, through Pathway Commons
Gene-to-gene relations here were derived automatically, often by joining two papers through a shared chemical. They need not mean that one gene acts on the other.

ZNF391 has its expression controlled by NOG [PMID 27188386].
ZNF391 is affected by 2,3,7,8-tetrachlorodibenzodioxine [PMID 21296121]; 4,4'-sulfonyldiphenol [PMID 31601247]; N(alpha)-methyl-L-tryptophan [PMID 31054353]; bisphenol A [PMID 31715268, 36232920]; dorsomorphin [PMID 27188386]; fulvestrant [PMID 31601247]; paracetamol [PMID 22230336]; phenylmercury acetate [PMID 26272509, 27188386]; sodium arsenite [PMID 28589171, 34032870]; valproic acid [PMID 23179753, 24383497, 26272509].